Curated chemical-gene interactions, Comparative Toxicogenomics Database
Organism: Rodentia

Effects on cell and tissue processes:
- the compound results in increased positive regulation of intracellular estrogen receptor signaling pathway, in Uterus (PMID 30192161)

Compound: 2,4-dihydroxybenzophenone (MeSH C121479)
